EC 3.1.4.3: phospholipase C

Other names: Clostridium oedematiens beta- and gamma-toxins; Clostridium welchii alpha-toxin; lecithinase C; lipophosphodiesterase I
Class: Hydrolases (EC 3.-.-.-) > Acting on ester bonds (EC 3.1.-.-) > Phosphoric diester hydrolases (EC 3.1.4.-)
Reaction catalysed:
- a 1,2-diacyl-sn-glycero-3-phosphocholine + H2O = phosphocholine + a 1,2-diacyl-sn-glycerol + H(+)
Rhea reactions: a 1,2-diacyl-sn-glycero-3-phosphocholine + H2O = phosphocholine + a 1,2-diacyl-sn-glycerol + H(+) (RHEA:10604)
Comments:
- The bacterial enzyme also acts on sphingomyelin and phosphatidylinositol.
- The enzyme from seminal plasma does not act on phosphatidylinositol.
Cofactors recorded on its proteins: Zn(2+) (13), Ca(2+) (7), Mg(2+) (4)
Pathways recorded on its proteins:
- Sphingolipid metabolism (8)

Swiss-Prot proteins (45 in 26 organisms):
- Arabidopsis thaliana (Mouse-ear cress): NPC4 (Q9SRQ7), NPC5 (Q9S816)
- Bacillus cereus: plc (P09598), cerA (P33376)
- Bos taurus (Bovine): SMPD1 (Q0VD19)
- Burkholderia pseudomallei (strain K96243): plcN (Q9RGS8)
- Clostridium haemolyticum: plc (P59026)
- Clostridium novyi: plc (Q46150)
- Clostridium perfringens: plc (Q9RF12)
- Clostridium perfringens (strain 13 / Type A): plc (P0C216)
- Clostridium perfringens (strain ATCC 13124 / DSM 756 / JCM 1290 / NCIMB 6125 / NCTC 8237 / Type A): plc (Q0TV31)
- Danio rerio (Zebrafish) (Brachydanio rerio): phospho1 (Q6DBV4)
- Gallus gallus (Chicken): PHOSPHO1 (O73884), SGMS1 (Q7T3T4)
- Homo sapiens (Human): SMPD1 (P17405), PHOSPHO1 (Q8TCT1), SGMS1 (Q86VZ5), SGMS2 (Q8NHU3)
- Listeria monocytogenes serovar 1/2a (strain ATCC BAA-679 / EGD-e): plcB (P33378)
- Macaca fascicularis (Crab-eating macaque) (Cynomolgus monkey): SGMS2 (Q4R763)
- Mus musculus (Mouse): Smpd1 (Q04519), Phospho1 (Q8R2H9), Sgms1 (Q8VCQ6), Sgms2 (Q9D4B1)
- Mycobacterium bovis (strain ATCC BAA-935 / AF2122/97): plcD (P0A5R9)
- Mycobacterium tuberculosis (strain ATCC 25618 / H37Rv): lipF (O06350), plcA (P9WIB5), plcB (P9WIB3), plcC (P9WIB1), plcD (P9WIA9)
- Mycobacterium tuberculosis (strain CDC 1551 / Oshkosh): lipF (Q7D5F9), plcA (P9WIB4), plcB (P9WIB2), plcC (P9WIB0), plcD (P9WIA8)
- Paraclostridium bifermentans (Clostridium bifermentans): plc (P20419)
- Paraclostridium sordellii (Clostridium sordellii): plc (Q8VUZ6)
- Pseudomonas aeruginosa (strain ATCC 15692 / DSM 22644 / CIP 104116 / JCM 14847 / LMG 12228 / 1C / PRS 101 / PAO1): plcH (P06200), plcN (P15713)
- Rattus norvegicus (Rat): Sgms1 (Q7TSX5), Sgms2 (Q4JM44)
- Staphylococcus aureus: hlb (P09978)
- Staphylococcus aureus (strain COL): hlb (Q5HEI1)
- Staphylococcus aureus (strain NCTC 8325 / PS 47): hlb (Q2FWP1)
- Sus scrofa (Pig): SGMS1 (A0AAS4)
